Protein: SNAP25 (synaptosome associated protein 25)
Species: Homo sapiens
Database: PhosphoSitePlus regulatory sites
Protein type: Vesicle
UniProt: P60880

Modified sites with a known effect (5):
- S28 phosphorylation: LADESLEsTRRMLQL | process: exocytosis, induced | PMID 22311984
- T29 phosphorylation: ADESLEStRRMLQLV | process: exocytosis, induced | PMID 22311984
- K69 ubiquitylation: EGMDQINkDMKEAEK | function: protein degradation | note: K48-linked polyubiquitination of SNAP25 K69 | PMID 38102610
- T138 phosphorylation: GGFIRRVtNDARENE | domain SNAP-25 | function: molecular association, regulation | process: exocytosis, induced | protein binding: STX1A (disrupted); SYT1 (disrupted) | PMID 17325194; 22311984
- S187 phosphorylation: RIMEKADsNKTRIDE | function: activity, induced; molecular association, regulation | process: exocytosis, altered; exocytosis, induced | protein binding: SYT1 (disrupted); STX1A (induced) | PMID 17325194; 18171919; 22311984
